Regulon: BPSL1304 regulon
Organism: Burkholderia cepacia AMMD
Source: RegPrecise 3
Regulator type: Transcription factor
Regulation mode: repressor
Size: 6 genes in 1 operons
Method: comparative genomics reconstruction; positions are relative to the first gene's start codon
Biological process: Sugar utilization
Regulator family: LacI
Regulator locus tag: Bamb_1118
Regulog: BPSL1304 - Burkholderia

Regulated operons:
Operon BPSL1304-RSc1791-RSc1792-RSc1793-RSc1794-RSc1795
  Site: GGTCGAAAACGTTTACATCG at -29 (score 6.2)
  BPSL1304 (Bamb_1118): Predicted sugar utilization transcriptional regulator, LacI family
  RSc1791 (Bamb_1117): Predicted sugar ABC transporter, substrate-binding protein
  RSc1792 (Bamb_1116): Predicted sugar ABC transporter, permease protein 1
  RSc1793 (Bamb_1115): Predicted sugar ABC transporter, permease protein 2
  RSc1794 (Bamb_1114): Predicted sugar ABC transporter, ATP-binding protein
  RSc1795 (Bamb_1113): 3',5'-cyclic-nucleotide phosphodiesterase (EC 3.1.4.17)
